A compound

## Properties
Formula: C15H12O6
Exact mass: 288.0634
Mol weight: 288.25

## Classification
Lipids > PK  Polyketides > PK13 Aromatic polyketides > PK1306 Dibenzofurans, griseofulvins, dibenzopyrans and xanthones
Phytochemical compounds > Polyketides > Pyrones > Xanthenes

This compound is 2-O-Methylswertianin.
KEGG compound C10083
Also called: 1,8-Dihydroxy-2,6-dimethoxyxanthone

## Cross-references
CAS: 22172-17-4
PubChem: 12269
KNApSAcK: C00002966
NIKKAJI: J167.461G
